Organism: Homo sapiens
Source: CORUM
Cell line: 293T cells
Purification: coimmunoprecipitation; far western blotting; pull down
Reference: PMID 15128873

Subunits (3):
- CBL (Cbl proto-oncogene): E3 ubiquitin-protein ligase CBL
- PTK2B (protein tyrosine kinase 2 beta): Protein-tyrosine kinase 2-beta
- SORBS2 (sorbin and SH3 domain containing 2): Sorbin and SH3 domain-containing protein 2

Complex: CBL-PTK2B-SORBS2 complex
ArgBP2, via its three SH3 domains, is able to simultaneously associate with proline-rich motifs in both Pyk2 and Cbl, and thereby function as a bridge between the latter proteins.
Synonyms: ArgBP2a-CBL-PTK2B complex
Functions: protein targeting; intracellular protein transport; protein transport; actin cytoskeleton organization; neuron differentiation
Drugs: Lorlatinib impacts focal adhesion signaling and shows polypharmacology in ROS1+ lung cancer by targeting ROS1 and PYK2 (PMID: 37848034).
